Methylglyoxal Metabolism in Escherichia coli 536
Subsystem of iECP_1309, a genome-scale metabolic model of Escherichia coli 536. It holds 9 reactions and 8 genes.

1. Aminoacetone:oxygen oxidoreductase(deaminating)(flavin-containing) (AACTOOR), EC 1.4.3.4, 1.4.3.21, 1.4.3.6
   Aminoacetone + H2O + O2 => Hydrogen peroxide + Methylglyoxal + Ammonium  (cytosol)

2. Aldose reductase (methylglyoxal) (ALR2), EC 1.1.1.-
   H+ + Methylglyoxal + NADPH => Acetol cytosol + NADP+  (cytosol)
   Genes: ECP_3095 or ECP_0213 or ECP_1729 or ECP_3086

3. Glyoxalase III (GLYOX3), EC 4.2.1.130
   H2O + Methylglyoxal => H+ + D-Lactate  (cytosol)

4. D-Lactaldehyde:NAD+ 1-oxidoreductase (LALDO2x), EC 1.1.1.79, 1.1.1.78
   H+ + Methylglyoxal + NADH => D-Lactaldehyde + NAD+  (cytosol)
   Genes: ECP_4159

5. Lacaldehyde reductase (R-propane-1,2-diol forming) (LCARR), EC 1.1.1.77
   H+ + D-Lactaldehyde + NADH <=> (R)-Propane-1,2-diol + NAD+  (cytosol)

6. L-Lactaldehyde:NADP+ 1-oxidoreductase (LALDO3), EC 1.1.1.283, 1.2.1.49
   H+ + Methylglyoxal + NADPH => L-Lactaldehyde + NADP+  (cytosol)

7. Lactoylglutathione lyase (LGTHL), EC 4.4.1.5
   Reduced glutathione + Methylglyoxal => (R)-S-Lactoylglutathione  (cytosol)
   Genes: ECP_1597

8. Hydroxyacylglutathione hydrolase (GLYOX), EC 3.1.2.6
   H2O + (R)-S-Lactoylglutathione => Reduced glutathione + H+ + D-Lactate  (cytosol)
   Genes: ECP_0218

9. Methylglyoxal synthase (MGSA), EC 4.2.3.3
   Dihydroxyacetone phosphate => Methylglyoxal + Phosphate  (cytosol)
   Genes: ECP_0969